Pcnt: innate immunity interactions
Curated in InnateDB. Organism: Mus musculus.

Pcnt physically interacts with Stat3 (physical interaction; Pcnt dna). chromatin immunoprecipitation assays, fibroblast, embryonic fibroblast cell line, PMID 18065416